Genistein
organism not stated, Comparative Toxicogenomics Database, MeSH D019833

Genistein results in increased activity of protein:
- ATM, TP53 (PMID 15177039)
- ESR1, ESR2 (PMID 11403899)
- RORA, RORC (PMID 25583575)
- CFTR (PMID 15996659)

Genistein results in decreased activity of protein:
- HSD17B1 (PMID 16023337)
- JAK1 (PMID 9115691)

Genistein binds to protein:
- AR (PMID 25349334)

Genistein results in increased expression of:
- GDF15 (PMID 24440808)

Genistein results in decreased susceptibility to protein:
- TNF (PMID 10072259)

Interactions in context:
- Genistein inhibits the reaction [Tetrachlorodibenzodioxin results in increased activity of AHR protein] (PMID 14646185)
- Genistein promotes the reaction [Dihydrotestosterone results in increased activity of AR protein] (PMID 20488240)
- Genistein promotes the reaction [ESR1 protein binds to ESR1 protein] (PMID 34848279)
- Genistein promotes the reaction [ESR1 protein binds to NCOA2 protein] (PMID 23583298)
- Genistein binds to and affects the activity of ESR2 protein (PMID 12950458)
- Genistein binds to and results in increased activity of ESRRA protein (PMID 16515477)
- [Genistein results in increased activity of RORA protein] which results in increased expression of IL17A mRNA (PMID 25583575)
- [Genistein results in increased activity of RORC protein] which results in increased expression of IL17A mRNA (PMID 25583575)
- Genistein promotes the reaction [NCOA6 protein binds to PPARG protein] (PMID 30920877)
- Genistein promotes the reaction [PPARGC1A protein binds to PPARG protein] (PMID 30920877)
- [verlukast co-treated with SLC5A1 protein] results in increased uptake of Genistein (PMID 14570756)
- Genistein inhibits the reaction [TNF protein results in increased expression of SOD2 mRNA] (PMID 10669635)
- SULT1A1 protein results in increased sulfation of Genistein (PMID 17004897)

Effects on cell and tissue processes:
- Genistein inhibits the reaction [Clozapine metabolite results in increased apoptotic process], in Neutrophils (PMID 10860943)
- Genistein results in increased apoptotic process, in T-Lymphocytes, Cell Line, Tumor (PMID 11377554)
- Genistein results in decreased myosin light chain kinase activity (PMID 9115691)
- Genistein results in increased positive regulation of intracellular estrogen receptor signaling pathway (PMID 30192161)
- Genistein affects reactive nitrogen species metabolic process (PMID 15832817)
- [Genistein affects reactive nitrogen species metabolic process] which results in decreased abundance of Nitrogen Oxides (PMID 15832817)
- [Genistein binds to Peroxynitrous Acid] which results in increased reactive nitrogen species metabolic process (PMID 15832817)
